protein phosphatase type 2A complex (Cdc55p)
Organism: Saccharomyces cerevisiae S288C
Source: CYC2008 curated catalogue

Subunits:
1. CDC55
2. PPH21
3. TPD3

Method: Affinity Capture-Western
References: PMID 10329624